Organism: Bos taurus
Type: enzyme
General function: Energy production and conversion
Specific function: Electron carrier protein. The oxidized form of the cytochrome c heme group can accept an electron from the heme group of the cytochrome c1 subunit of cytochrome reductase. Cytochrome c then transfers this electron to the cytochrome oxidase complex, the final protein carrier in the mitochondrial electron-transport chain (By similarity).; FUNCTION: Plays a role in apoptosis. Suppression of the anti-apoptotic members or activation of the pro-apoptotic members of the Bcl-2 family leads to altered mitochondrial membrane permeability resulting in release of cytochrome c into the cytosol. Binding of cytochrome c to Apaf-1 triggers the activation of caspase-9, which then accelerates apoptosis by activating other caspases (By similarity).

## Associated metabolites
Iron; Heme

Protein: Cytochrome c 2 (gene CYCT, UniProt Q3SZT9, BMDBP01525)